A MetaCyc superpathway
A Survey of Metabolic Databases Emphasizing the MetaCyc Family. Peter D. Karp, et al. Arch Toxicol. ;85(9):1015-1033. PMC3352032, F2

A MetaCyc superpathway. Superpathways are composed of several smaller pathways and are used to provide a more comprehensive view of a metabolic process. In this example, multiple pathways that relate to chorismate metabolism (e.g., chorismate biosynthesis, tetrahydrofolate biosynthesis, enterobactin biosynthesis) are integrated into a single diagram. Since superpathways can be very large, Pathway Tools automatically displays them at a lower detail level, trying to fit the full diagram on the screen. In this example, enzymes, genes, and even some of the metabolite intermediates are not displayed. The user can click the “More Detail” button at the top to increase the detail level incrementally, adding all intermediates, enzymes, and finally metabolite structures to the display.
